# LldR regulon

Organism: Escherichia coli str. K-12 substr. MG1655
Source: RegPrecise 3
Regulator type: Transcription factor
Regulation mode: repressor (activator)
Size: 3 genes in 1 operons
Method: comparative genomics reconstruction; positions are relative to the first gene's start codon

Regulated operons:
Operon lldP-lldR-lldD
  Sites: AATTGGCCCTACCAATT at -215 (score 6.8); AATTGGCAGTGCCACTT at -89 (score 5.1)
  lldP (b3603): L-lactate permease
  lldR (b3604): Lactate-responsive regulator LldR, GntR family
  lldD (b3605): L-lactate dehydrogenase

Biological process: Lactate utilization
Effector: L-lactate
Regulator family: GntR/Others
Regulator locus tag: b3604
Regulog: LldR - Enterobacteriales
